MNXR161162: Phospholipid: diacylglycerol acyltransferase (20:5(5Z,8Z,11Z,14Z,17Z)/20:5(5Z,8Z,11Z,14Z,17Z)/18:2(9Z,12Z))

Reaction: 1,2-Diacyl-sn-glycerol(20:5(5Z,8Z,11Z,14Z,17Z)/20:5(5Z,8Z,11Z,14Z,17Z)) + Phosphatidylethanolamine(22:6(4Z,7Z,10Z,13Z,16Z,19Z)/18:2(9Z,12Z)) = 1-22:6(4Z,7Z,10Z,13Z,16Z,19Z)-2-lysophosphatidylethanolamine + Triacylglycerol (20:5(5Z,8Z,11Z,14Z,17Z)/20:5(5Z,8Z,11Z,14Z,17Z)/18:2(9Z,12Z))
Not balanced or not checked.
Compounds:
- 1,2-Diacyl-sn-glycerol(20:5(5Z,8Z,11Z,14Z,17Z)/20:5(5Z,8Z,11Z,14Z,17Z)) (MNXM1091561; biggM:12dgr205n3)
- Phosphatidylethanolamine(22:6(4Z,7Z,10Z,13Z,16Z,19Z)/18:2(9Z,12Z)) (MNXM1093916; biggM:pe226n3182n6)
- 1-22:6(4Z,7Z,10Z,13Z,16Z,19Z)-2-lysophosphatidylethanolamine (MNXM1091658; biggM:1agpe226)
- Triacylglycerol (20:5(5Z,8Z,11Z,14Z,17Z)/20:5(5Z,8Z,11Z,14Z,17Z)/18:2(9Z,12Z)) (MNXM1094229; biggM:tag205n3205n3182n6)

The same reaction in each source database:
- BiGG PLDAGAT_EPA_EPA_LNA_PE_16_c (Phospholipid: diacylglycerol acyltransferase (20:5(5Z,8Z,11Z,14Z,17Z)/20:5(5Z,8Z,11Z,14Z,17Z)/18:2(9Z,12Z))): 1-22:6(4Z,7Z,10Z,13Z,16Z,19Z)-2-lysophosphatidylethanolamine + Triacylglycerol (20:5(5Z,8Z,11Z,14Z,17Z)/20:5(5Z,8Z,11Z,14Z,17Z)/18:2(9Z,12Z)) = 1,2-Diacyl-sn-glycerol(20:5(5Z,8Z,11Z,14Z,17Z)/20:5(5Z,8Z,11Z,14Z,17Z)) + Phosphatidylethanolamine(22:6(4Z,7Z,10Z,13Z,16Z,19Z)/18:2(9Z,12Z))
